Reaction: Lysine <-> Lysine (SABIO-RK)

Arabidopsis thaliana: enzyme, LHT1 (Q9FKS8). Source: LHT1, a lysine- and histidine-specific amino acid transporter in arabidopsis (PMID 9390441).
  Lysine => Lysine